# Polyomavirus Infections
Organism: Homo sapiens
Source: DisGeNet, disease

Members (7):
- CCL11, CCL4, GPR179, HGF, IFNA2, IL15, IL18